# C1b-C1b:O1a+*-*+S1a:C1c-C1c
KEGG reaction class RC00256 (atom-type changes at the reaction centre, the different atoms and the matched atoms)

Substrate-product pairs:
  L-Serine / L-Cysteine

Reactions:
  L-Serine + Hydrogen sulfide <=> L-Cysteine + H2O (R00891)
  L-Cysteine + 'Activated' tRNA <=> L-Serine + tRNA containing a thionucleotide (R03923)

Pathways:
  Glycine, serine and threonine metabolism (rn00260)
  Metabolic pathways (rn01100)
  Biosynthesis of secondary metabolites (rn01110)

Orthologs:
  cystathionine beta-synthase [EC:4.2.1.22] (K01697)
  cysteine synthase / O-phosphoserine sulfhydrylase / cystathionine beta-synthase [EC:2.5.1.47 2.5.1.65 4.2.1.22] (K10150)
